RHEA:59712: D-maltotetraono-1,5-lactone + H2O = D-maltotetraonate + H(+)

Participants:
- D-maltotetraono-1,5-lactone: CHEBI:143185; formula C24H40O21, charge 0; SMILES O=C1O[C@H](CO)[C@@H](O[C@H]2O[C@H](CO)[C@@H](O[C@H]3O[C@H](CO)[C@@H](O[C@H]4O[C@H](CO)[C@@H](O)[C@H](O)[C@H]4O)[C@H](O)[C@H]3O)[C@H](O)[C@H]2O)[C@H](O)[C@H]1O
- H2O [water]: CHEBI:15377; formula H2O, charge 0; SMILES O
- D-maltotetraonate: CHEBI:143190; formula C24H41O22, charge -1; SMILES O=C([O-])[C@H](O)[C@@H](O)[C@H](O[C@H]1O[C@H](CO)[C@@H](O[C@H]2O[C@H](CO)[C@@H](O[C@H]3O[C@H](CO)[C@@H](O)[C@H](O)[C@H]3O)[C@H](O)[C@H]2O)[C@H](O)[C@H]1O)[C@H](O)CO
- H(+) [hydron]: CHEBI:15378; formula H, charge 1; SMILES [H+]
Reaction SMILES (left to right): O=C1O[C@H](CO)[C@@H](O[C@H]2O[C@H](CO)[C@@H](O[C@H]3O[C@H](CO)[C@@H](O[C@H]4O[C@H](CO)[C@@H](O)[C@H](O)[C@H]4O)[C@H](O)[C@H]3O)[C@H](O)[C@H]2O)[C@H](O)[C@H]1O.[H]O[H]>>O=C([O-])[C@H](O)[C@@H](O)[C@H](O[C@H]1O[C@H](CO)[C@@H](O[C@H]2O[C@H](CO)[C@@H](O[C@H]3O[C@H](CO)[C@@H](O)[C@H](O)[C@H]3O)[C@H](O)[C@H]2O)[C@H](O)[C@H]1O)[C@H](O)CO.[H+]
Status: approved, chemically balanced.
Comment: This reaction can occur spontaneously.

Literature: PMID:16332885
